Molecular programming of B cell memory
Molecular programming of B cell memory. Michael McHeyzer-Williams, et al. Nat Rev Immunol. ;12(1):24-34. PMC3947622, F1

a | Local protein vaccination induces dendritic cell (DC) maturation and migration to the T cell zones of draining lymph nodes. DCs that express peptide–MHC class II complexes engage naive, antigen-specific CD4+ T cells to induce their proliferation and differentiation into effector T helper (TH) cells. In the B cell zone, whole antigen is trapped by subcapsular sinus (SCS) macrophages and presented to naive follicular B cells. Antigen-specific B cells become activated, take up, process and present antigenic peptides and migrate towards the B cell–T cell borders of the draining lymph node. Effector TH cells emerge in multiple forms; emigrant TH cells exit the lymph node to function at distal tissue sites and T follicular helper (TFH) cells relocate to B cell–T cell borders and interfollicular regions. Cognate contact between pre-germinal centre (pre-GC) TFH cells and antigen-primed B cells is required for multiple programming events in the pathway to B cell memory. b | Clonal expansion, antibody class switching and non-GC plasma cell development proceeds in the extrafollicular regions of the lymph nodes. Secondary follicle formation and antibody class switching precede the initiation of the GC reaction, which forms the dominant pathway for the generation of memory B cells. c | Polarization of the secondary follicle anatomically signifies the initiation of the GC cycle. The dark zone supports GC centroblast proliferation, class-switch recombination and B cell receptor (BCR) diversification through somatic hypermutation. Non-cycling GC centrocytes move to the light zone and continually scan follicular DC networks. Centrocytes that lose the ability to bind to the presented antigen undergo apoptosis, while those that express a variant BCR with a higher affinity can compete for binding to antigen-specific GC TFH cells. Cognate contact with GC TFH cells requires peptide–MHC class II expression by the GC centrocytes. This contact can promote B cell re-entry into the dark zone and the GC cycle or exit from the GC and entry into the affinity-matured memory B cell compartments of non-secreting memory B cells and post-GC plasma cells. d | Following antigen re-challenge, memory B cells present antigens to memory TFH cells to promote memory B cell clonal expansion with rapid memory plasma cell generation and the induction of a secondary GC reaction. Although related to the cellular and molecular activities of the primary response, as depicted, the memory-response dynamics remain poorly resolved. TCR, T cell receptor.

Possible Homo sapiens genes, matched automatically to the figure's text: GC, BCR, CD4
